Relations of Homo sapiens MIR449A in Comparative Toxicogenomics Database, through Pathway Commons

MIR449A is affected by (-)-citrinin [PMID 30428381]; 17beta-estradiol [PMID 22950660]; irinotecan [PMID 22898888]; ochratoxin A [PMID 30428381]; paracetamol [PMID 29067470]; progesterone [PMID 22950660].